# HVCN1
Organism: Homo sapiens
Identifier: Q96D96
Protein name: Voltage-gated hydrogen channel 1

Regulation collected from pathway and interaction resources:
1. PRKCD (Protein kinase C delta type) activates HVCN1 [PhosphoSite, SIGNOR, iPTMnet, phosphoELM; PMID 20037153, 25425665]
2. AR (Androgen receptor) regulates transcription of HVCN1 [HTRIdb; PMID 20610535]
3. STAT6 (Signal transducer and activator of transcription 6) regulates transcription of HVCN1 [PAZAR; PMID 21828071]
4. Phosphorylation at Thr9 by PRKCD [PhosphoSite]
5. Phosphorylation at Thr10 by PRKCD [SIGNOR; PMID 25425665]
6. Phosphorylation at Thr29 by PRKCD [PhosphoSite, phosphoELM]
7. Phosphorylation at Ser77 by PRKCD [PhosphoSite]
8. Phosphorylation at Ser97 by PRKCD [PhosphoSite, phosphoELM]
9. Binding partners, no direction known: HVCN1 [DIP, HINT; PMID 18509058, 20147290]

Intercellular roles and location: intracellular, ion channel, plasma membrane, receptor, transmembrane, transporter